Characterised fungal biosynthetic genes: (-)-sandaracopimaradiene (FunBGCs)

Organism: Metarhizium indigoticum NBRC 100684

Genes, in cluster order
- CiGGS (BFD45311.1): geranylgeranyl pyrophosphate synthase CiGGS

References: PMID 38590534